11-Keto-testosterone (cpd09955) in ModelSEED biochemistry

formula C19H26O3, charge 0, mass 302.0; SMILES C[C@]12CC(=O)[C@H]3[C@@H](CC=C4CC(=O)CC[C@@]43C)[C@@H]1CC[C@@H]2O; InChIKey ORPMUBLBXWJLNL-XQALERBDSA-N

Synonyms: (17beta)-17-hydroxyandrost-4-ene-3,11-dione; 11-Ketotestosterone; 11-ketotestosterone; 11-oxotestosterone; 11KT; 17beta-Hydroxyandrost-4-ene-3,11-dione; 17beta-hydroxyandrost-4-ene-3,11-dione

KEGG C14256; MetaCyc CPD-13749; ChEBI 34133

Formed in:
- NADPH + H+ + Adrenosterone <=> NADP + 11-Keto-testosterone (rxn53510)
- NAD + 11beta-Hydroxytestosterone <=> NADH + H+ + 11-Keto-testosterone (rxn56699)
- NADP + 11-oxodihydrotestosterone <=> NADPH + H+ + 11-Keto-testosterone (rxn58914)
- NADP + 11beta-Hydroxytestosterone <=> NADPH + H+ + 11-Keto-testosterone (rxn60055)
Consumed in:
- NAD + 11-Keto-testosterone <=> NADH + H+ + Adrenosterone (rxn60203)